Regulon: BH0651 regulon
Organism: Bacillus pumilus SAFR-032
Source: RegPrecise 3
Regulator type: Transcription factor
Size: 3 genes in 1 operons
Method: comparative genomics reconstruction; positions are relative to the first gene's start codon
Biological process: Multidrug resistance; Multidrug efflux
Regulator family: GntR/Others
Regulator locus tag: BPUM_0174
Regulog: BH0651 - Bacillales

Regulated operons:
- BH0651-BH0652-BH0653. Site: TGTATATAATGTATATATAGTATATATACAATATTTTGT at -73 (score 8.4). Genes: BH0651 (BPUM_0174): Transcriptional regulator, GntR family; BH0652 (BPUM_0175): ABC-type multidrug transport system, ATPase component; BH0653 (BPUM_0176): ABC-type multidrug transport system, permease component.
